MNXR153973: Transport of Methyl-Histidine by System L Transport (Lat1)

Reaction: L-leucine [side 1] + N(pros)-methyl-L-histidine [side 2] = L-leucine [side 2] + N(pros)-methyl-L-histidine [side 1]
Mass and charge balanced. Transport between compartments.
Compounds:
- L-leucine (MNXM1106761; chebi:57427), C6H13NO2, charge 0, SMILES CC(C)C[C@H]([NH3+])C(=O)[O-]
- N(pros)-methyl-L-histidine (MNXM739680; chebi:143076), C7H11N3O2, charge 0, SMILES CN1C=NC=C1C[C@H]([NH3+])C(=O)[O-]

The same reaction in each source database:
- BiGG 3MHISt2 (Transport of Methyl-Histidine by System L Transport (Lat1)): L-Leucine [extracellular] + 3-Methylhistidine [cytosol] = L-Leucine [cytosol] + 3-Methylhistidine [extracellular]
- VMH 3MHISt2: L-leucine [cytosol] + 3-Methylhistidine [extracellular] => L-leucine [extracellular] + 3-Methylhistidine [cytosol]
